Reaction: Acetoacetyl-CoA + Isovaleric acid <-> Acetoacetate + 3-Methylbutanoyl-CoA (SABIO-RK)

Clostridium sp.: butyrate---acetoacetate CoA-transferase (EC 2.8.3.9). Source: Butyryl-CoA:Acetoacetate CoA-transferase from a Lysine-fermenting Clostridium (PMID 624727).
  - Isovaleric acid + Acetoacetyl-CoA => 3-Methylbutanoyl-CoA + Acetoacetate; cofactor Mg2+; rate law Ping Pong; pH 8.1, 25 °C; concentration(unknown compound) 1.2e-05 to 0.00024 mg/ml, concentration(Isovaleric acid) 0 to 0.01 M, concentration(Acetoacetyl-CoA) 5e-05 M, concentration(Mg2+) 0.02 M, Km(Isovaleric acid) 0.021 M